Caption: Glycolysis inhibition by accumulation of fructose-1,6-bisphosphate and dihydroxyacetone phosphate. Inhibition of ENO and PYK by oxamate, GAPDH inhibition by iodoacetate, induces accumulation of Fru1,6BP and DHAP, which behave as inhibitors of HK, HPI, GAPDH, and TPI at high concentrations, leading to a decrease in the L-lactate production (glycolysis inhibition). High levels of DHAP produce methylglyoxal that is converted in D-lactate by the glyoxalase system. PPP, pentose phosphate pathway.
Paper: Inhibition of Non-flux-Controlling Enzymes Deters Cancer Glycolysis by Accumulation of Regulatory Metabolites of Controlling Steps. Álvaro Marín-Hernández, et al. Front Physiol. 2016;7:412. PMC5033973, F5
Pathway figure: Glycolysis inhibition by accumulation of fructose-1,6-bisphosphate and dihydroxyacetone phosphate
